EC 1.5.1.1: 1-piperideine-2-carboxylate/1-pyrroline-2-carboxylate reductase [NAD(P)H]

Other names: pyrroline-2-carboxylate reductase
Class: Oxidoreductases (EC 1.-.-.-) > Acting on the CH-NH group of donors (EC 1.5.-.-) > With NAD(+) or NADP(+) as acceptor (EC 1.5.1.-)
Reaction catalysed:
- L-pipecolate + NADP(+) = Delta(1)-piperideine-2-carboxylate + NADPH + H(+)
- L-pipecolate + NAD(+) = Delta(1)-piperideine-2-carboxylate + NADH + H(+)
- L-proline + NADP(+) = 1-pyrroline-2-carboxylate + NADPH + H(+)
- L-proline + NAD(+) = 1-pyrroline-2-carboxylate + NADH + H(+)
Rhea reactions: L-pipecolate + NADP(+) = Delta(1)-piperideine-2-carboxylate + NADPH + H(+) (RHEA:12524); L-proline + NADP(+) = 1-pyrroline-2-carboxylate + NADPH + H(+) (RHEA:20317); L-proline + NAD(+) = 1-pyrroline-2-carboxylate + NADH + H(+) (RHEA:20321); L-pipecolate + NAD(+) = Delta(1)-piperideine-2-carboxylate + NADH + H(+) (RHEA:30807)
Comments:
- The enzymes, characterized from the bacterium Azospirillum brasilense, is involved in trans-3-hydroxy-L-proline metabolism.
- In contrast to EC 1.5.1.21, which is specific for NADPH, this enzyme shows similar activity with NADPH and NADH.
Pathways recorded on its proteins:
- Amino-acid degradation (1)

Swiss-Prot proteins (7 in 7 organisms):
- Arabidopsis thaliana (Mouse-ear cress): SARD4 (Q9FLY0)
- Azospirillum brasilense: lhpI (V5YW53)
- Bos taurus (Bovine): CRYM (Q2KHX6)
- Homo sapiens (Human): CRYM (Q14894)
- Macropus fuliginosus (Western gray kangaroo) (Kangurus fuliginosus): CRYM (Q28488)
- Mus musculus (Mouse): Crym (O54983)
- Rattus norvegicus (Rat): Crym (Q9QYU4)
